Organism: Homo sapiens
Location: Cytoplasm (Probable)
General function: Involved in muscle organ development
Specific function: Actin cross-linking/gelling protein. Involved in calcium interactions and contractile properties of the cell that may contribute to replicative senescence
Domains: CH (PF00307), Calponin (PF00402)

Associated metabolites
Calcium

Gene Ontology
Process: muscle organ development; organ development; anatomical structure development; developmental process

References
PMID 15489334, PMID 19608861, PMID 18083107, PMID 1520290, PMID 1872880, PMID 9615232, PMID 9276683

Protein: Transgelin (gene TAGLN, UniProt Q01995, HMDBP08045, locus 11q23.2); also called 22 kDa actin-binding protein, Protein WS3-10, SM22-alpha, Smooth muscle protein 22-alpha